BioModels BIOMD0000000083: Leloup2003_CircClock_LD_REV-ERBalpha

Organism: Mammalia
Publication: PMID 12775757
Annotated as: KEGG hsa04710, GO:0042752

This is model is according to the paperToward a detailed computational model for the mammalian circadian clock
In this model interlocked negative and positive regulation of Per,Cry,Bmal,REV-ERBalpha genes are all involved.The model is actually robust so the initial conditions are unimportant.We gave every entity zero as initial value,and start the graph at time=132h.
The simulation results in figure 8B can be reproduced by roadRunner online and Copasi. We use a ceiling function to simulate the day-light cycle.

Compartments: cell (size 1) GO:0005623

Species
- Mb: initial 0; UniProt O00327 BMAL1; CHEBI:33699
- Bc: initial 0; UniProt O00327 BMAL1
- Bcp: initial 0; UniProt O00327 BMAL1
- Bn: initial 0; UniProt O00327 BMAL1
- Cc: initial 0; UniProt Q8IV71 CRY2; UniProt Q16526 CRY1
- Mc: initial 0; UniProt Q16526 CRY1; UniProt Q8IV71 CRY2; CHEBI:33699
- Ccp: initial 0; UniProt Q8IV71 CRY2; UniProt Q16526 CRY1
- Mp: initial 0; UniProt P56645 PER3; UniProt O15055 PER2; UniProt O15534 PER1; CHEBI:33699
- Pc: initial 0; UniProt O15055 PER2; UniProt O15534 PER1; UniProt P56645 PER3
- Pcp: initial 0; UniProt O15534 PER1; UniProt O15055 PER2; UniProt P56645 PER3
- PCc: initial 0; UniProt Q16526 CRY1; UniProt O15534 PER1; UniProt Q8IV71 CRY2; UniProt P56645 PER3
- PCcp: initial 0; UniProt P56645 PER3; UniProt O15534 PER1; UniProt Q16526 CRY1; UniProt Q8IV71 CRY2
- PCn: initial 0; UniProt Q8IV71 CRY2; UniProt Q16526 CRY1; UniProt P56645 PER3; UniProt O15534 PER1
- Bnp: initial 0; UniProt O00327 BMAL1
- PCnp: initial 0; UniProt P56645 PER3; UniProt Q8IV71 CRY2; UniProt Q16526 CRY1; UniProt O15534 PER1
- In: initial 0
- Mr: initial 0; UniProt Q6EEZ7; CHEBI:33699
- Rc: initial 0; UniProt Q6EEZ7
- Rn: initial 0; UniProt Q6EEZ7

Reactions
1. Mb synthesized: (nothing) => Mb
   modifier: Rn (lowers the rate)
   rate = cell * vsB * K^m / (K^m + Rn^m)
   with K = 1
   GO:0045892
2. Mb translated into protein: (nothing) => Bc
   modifier: Mb (raises the rate)
   rate = cell * ksB * Mb
   GO:0006412
3. Mb nonspecific degradation: Mb => (nothing)
   rate = cell * kdmb * Mb
   GO:0044257
4. Bc phosphorylation: Bc => Bcp
   rate = cell * V1B * Bc / (Kp + Bc)
   GO:0006468
5. Bc transfered from cytosolic to nuclear: Bc <=> Bn
   rate = cell * (k5 * Bc - k6 * Bn)
   GO:0000060
6. Mc translated into protein: (nothing) => Cc
   modifier: Mc (raises the rate)
   rate = cell * ksC * Mc
   GO:0006412
7. Mc nonspecific degradation: Mc => (nothing)
   rate = cell * kdmc * Mc
   GO:0044257
8. Cc phosphorylation: Cc => Ccp
   rate = cell * V1C * Cc / (Kp + Cc)
   GO:0006468
9. Ccp specific degradation: Ccp => (nothing)
   rate = cell * vdCC * Ccp / (Kd + Ccp)
   GO:0008233
10. Mp synthesis: (nothing) => Mp
   modifier: Bn
   rate = cell * parameter_0000097 * Bn^n / (KAP^n + Bn^n)
   GO:0045893
11. Mp translated into protein: (nothing) => Pc
   modifier: Mp (raises the rate)
   rate = cell * ksP * Mp
   GO:0006412
12. Pcp specific degradation: Pcp => (nothing)
   rate = cell * VdPC * Pcp / (Kd + Pcp)
   GO:0008233
13. Pc phospholation: Pc => Pcp
   rate = cell * V1P * Pc / (Kp + Pc)
   GO:0006468
14. Cc and Pc produce PCc: Cc + Pc <=> PCc
   rate = cell * (k3 * Cc * Pc - k4 * PCc)
   GO:0043623
15. PCc phospholation: PCc => PCcp
   rate = cell * V1PC * PCc / (Kp + PCc)
   GO:0006468
16. PCcp specific degradation: PCcp => (nothing)
   rate = cell * vdPCC * PCcp / (Kd + PCcp)
   GO:0008233
17. PCc transfered into nuclear: PCc <=> PCn
   rate = cell * (k1 * PCc - k2 * PCn)
   GO:0000060
18. PCnp nonspecific degradation: PCnp => (nothing)
   rate = cell * kdn * PCnp
   GO:0044257
19. Bcp nonspecific degradation: Bcp => (nothing)
   rate = cell * kdn * Bcp
   GO:0044257
20. Bnp nonspecific degradation: Bnp => (nothing)
   rate = cell * kdn * Bnp
   GO:0044257
21. Mc synthesis: (nothing) => Mc
   modifier: Bn (raises the rate)
   rate = cell * vsC * Bn^n / (KAC^n + Bn^n)
   GO:0045893
22. PCn phospholation: PCn => PCnp
   rate = cell * V3PC * PCn / (Kp + PCn)
   GO:0006468
23. Mp nonspecific degradation: Mp => (nothing)
   rate = cell * kdmp * Mp
   GO:0044257
24. Per_Cry and Clock_Bmal form inactive complex: PCn + Bn <=> In
   rate = cell * (k7 * PCn * Bn - k8 * In)
   GO:0043623
25. Mb specific degradation: Mb => (nothing)
   rate = cell * vmB * Mb / (KmB + Mb)
   GO:0008233
26. Mc specific degradation: Mc => (nothing)
   rate = cell * vmC * Mc / (KmC + Mc)
   GO:0008233
27. Mp specific degradation: Mp => (nothing)
   rate = cell * vmP * Mp / (KmP + Mp)
   GO:0008233
28. Pc nonspecific degradation: Pc => (nothing)
   rate = cell * kdn * Pc
   GO:0044257
29. Cc nonspecific degradation: Cc => (nothing)
   rate = cell * kdnC * Cc
   GO:0044257
30. Pcp nonspecific degradation: Pcp => (nothing)
   rate = cell * kdn * Pcp
   GO:0044257
31. Ccp nonspecific degradation: Ccp => (nothing)
   rate = cell * kdn * Ccp
   GO:0044257
32. PCcp nonspecific degradation: PCcp => (nothing)
   rate = cell * kdn * PCcp
   GO:0044257
33. PCc nonspecific degradation: PCc => (nothing)
   rate = cell * kdn * PCc
   GO:0044257
34. PCnp specific degradation: PCnp => (nothing)
   rate = cell * vdPCN * PCnp / (Kd + PCnp)
   GO:0008233
35. Bc nonspecific degradation: Bc => (nothing)
   rate = cell * kdn * Bc
   GO:0044257
36. Bcp specific degradation: Bcp => (nothing)
   rate = cell * vdBC * Bcp / (Kd + Bcp)
   GO:0008233
37. Bn phospholation: Bn => Bnp
   rate = cell * V3B * Bn / (Kp + Bn)
   GO:0006468
38. Bnp specific degradation: Bnp => (nothing)
   rate = cell * vdBN * Bnp / (Kd + Bnp)
   GO:0008233
39. In nonspecific degration: In => (nothing)
   rate = cell * kdn * In
   GO:0044257
40. In specific degradation: In => (nothing)
   rate = cell * vdIN * In / (Kd + In)
   GO:0008233
41. Bn nonspecific degradation: Bn => (nothing)
   rate = cell * kdn * Bn
   GO:0044257
42. Bcp dephospholation: Bcp => Bc
   rate = cell * V2B * Bcp / (Kdp + Bcp)
   GO:0006470
43. Bnp dephospholation: Bnp => Bn
   rate = cell * V4B * Bnp / (Kdp + Bnp)
   GO:0006470
44. Ccp dephospholation: Ccp => Cc
   rate = cell * V2C * Ccp / (Kdp + Ccp)
   GO:0006470
45. Pcp dephospholation: Pcp => Pc
   rate = cell * V2P * Pcp / (Kdp + Pcp)
   GO:0006470
46. PCnp dephospholation: PCnp => PCn
   rate = cell * V4PC * PCnp / (Kdp + PCnp)
   GO:0006470
47. PCn nonspecific degradation: PCn => (nothing)
   rate = cell * kdn * PCn
   GO:0044257
48. PCcp dephospholation: PCcp => PCc
   rate = cell * V2PC * PCcp / (Kdp + PCcp)
   GO:0006470
49. Mr synthesized: (nothing) => Mr
   modifier: Bn (raises the rate)
   rate = cell * vsR * Bn^h / (KAR^h + Bn^h)
   GO:0045893
50. Mr nonspecific degradation: Mr => (nothing)
   rate = cell * kdmr * Mr
   GO:0044257
51. Mr specific degradation: Mr => (nothing)
   rate = cell * vmR * Mr / (kmR + Mr)
   GO:0008233
52. Mr translated into protein: (nothing) => Rc
   modifier: Mr (raises the rate)
   rate = cell * ksR * Mr
   GO:0006412
53. Rc transfered into nuclear: Rc <=> Rn
   rate = cell * (k9 * Rc - k10 * Rn)
   GO:0000060
54. Rc specific degradation: Rc => (nothing)
   rate = cell * vdRC * Rc / (Kd + Rc)
   GO:0008233
55. Rc nonspecific degradation: Rc => (nothing)
   rate = cell * kdn * Rc
   GO:0044257
56. Rn specific degradation: Rn => (nothing)
   rate = cell * vdRN * Rn / (Kd + Rn)
   GO:0008233
57. Rn nonspecific degradation: Rn => (nothing)
   rate = cell * kdn * Rn
   GO:0044257

Rules and equations
- parameter_0000096 = ceiling(sin(pi * time / 12 + 0.001) / 2)
- parameter_0000097 = 2.4 + (3 - 2.4) * parameter_0000096

Parameters
vmP = 2.2; kdmp = 0.02; vsC = 2.2; vmC = 2; kdmc = 0.02; vsB = 1.8; vmB = 1.3; kdmb = 0.02; ksP = 1.2; V1P = 9.6; V2P = 0.6; k4 = 0.4
k3 = 0.8; kdn = 0.02; ksC = 3.2; V1C = 1.2; V2C = 0.2; kdnC = 0.02; KmB = 0.4; Kp = 1.006; Kdp = 0.1; VdPC = 3.4; vdCC = 1.4; Kd = 0.3
V1PC = 2.4; V2PC = 0.2; k2 = 0.4; k1 = 0.8; V3PC = 2.4; V4PC = 0.2; k7 = 1; k8 = 0.2; vdPCC = 1.4; vdPCN = 1.4; ksB = 0.32; V1B = 1.4
V2B = 0.2; k5 = 0.8; k6 = 0.4; vdBC = 3; V3B = 1.4; V4B = 0.4; vdBN = 3; vdIN = 1.6; vsR = 1.6; KAR = 0.6; vmR = 1.6; kmR = 0.4
kdmr = 0.02; ksR = 1.7; k9 = 0.8; k10 = 0.4; vdRC = 4.4; vdRN = 0.8; KAP = 0.6; KAC = 0.6; KmP = 0.3; KmC = 0.4; h = 2; m = 2
n = 2